Exposure to PM2
Impact of fine particulate matter (PM2.5) exposure on thyroid diseases and potential molecular mechanisms. Boya Shi, et al. iScience. 2026 Mar 20;29(3). PMC12969153, F4

Exposure to PM2.5 directly impairs thyroid structure and function(A) Structural injury: PM2.5 impairs epithelial adhesion by perturbing the CD151/integrin α3β1/Rac1 signaling pathway.(B) Functional impairment: PM2.5 disrupts the expression of key proteins and transcription factors involved in the synthesis, activation, and transport of hormones

Text mining of the figure suggests these Homo sapiens genes: RAC1, CD151, TPO, TG, PAX8, FOXE1
Text mining of the figure suggests these Mus musculus genes: Rac1, Cd151, Tpo, Tg, Pax8, Foxe1
